(R)-mandelate degradation in Pseudomonas aeruginosa (strain ATCC 15692 / DSM 22644 / CIP 104116 / JCM 14847 / LMG 12228 / 1C / PRS 101 / PAO1)

Class: Aromatic compound metabolism

Sub-pathway: benzoate from (R)-mandelate
Step 3 of 4: Benzoylformate decarboxylase, gene mdlC (PA4901), UniProt Q9HUR2, EC 4.1.1.7
  phenylglyoxylate + H(+) = benzaldehyde + CO2 [RHEA:23368]
  Cofactors: Ca(2+), thiamine diphosphate, Mg(2+)
